MNXR194529: reaction in the MetaNetX namespace

Reaction: a 2'-deoxyadenosine in DNA + acetyl-CoA + AH2 + NH4(+) + O2 = a N(6)-methylcarbamoyl-2'-deoxyadenosine in DNA + A + CoA + 2 H2O
Not balanced or not checked.
Compounds:
- a 2'-deoxyadenosine in DNA (MNXM1090467; rheaG:12418)
- acetyl-CoA (MNXM1104266; chebi:57288), C23H34N7O17P3S, charge -4, SMILES CC(=O)SCCNC(=O)CCNC(=O)[C@H](O)C(C)(C)COP(=O)([O-])OP(=O)([O-])OC[C@H]1O[C@@H](N2C=NC3=C2N=CN=C3N)[C@H](O)[C@@H]1OP(=O)([O-])[O-]
- AH2 (MNXM1105763; chebi:17499), H4*, charge 0, SMILES [H][*]([H])([H])[H]
- NH4(+) (MNXM729302; chebi:28938), H4N, charge 1, SMILES [H][N+]([H])([H])[H]
- O2 (MNXM735438; chebi:15379), O2, charge 0, SMILES O=O
- a N(6)-methylcarbamoyl-2'-deoxyadenosine in DNA (MNXM1135036; rheaG:16940)
- A (MNXM35; chebi:13193), H4*, charge 0, SMILES [H][*]([H])([H])[H]
- CoA (MNXM727276; chebi:57287), C21H32N7O16P3S, charge -4, SMILES CC(C)(COP(=O)([O-])OP(=O)([O-])OC[C@H]1O[C@@H](N2C=NC3=C2N=CN=C3N)[C@H](O)[C@@H]1OP(=O)([O-])[O-])[C@@H](O)C(=O)NCCC(=O)NCCS
- H2O (WATER; mnx:WATER), H2O, charge 0, SMILES [H]O[H]

The same reaction in each source database:
- Rhea 65948: a 2'-deoxyadenosine in DNA + acetyl-CoA + AH2 + NH4(+) + O2 = a N(6)-methylcarbamoyl-2'-deoxyadenosine in DNA + A + CoA + 2 H2O + H(+)
